RNF41 (Homo sapiens): relations recorded in Comparative Toxicogenomics Database

RNF41 is affected by Delta(9)-tetrahydrocannabinol [PMID 29691375]; S-(1,2-dichlorovinyl)-L-cysteine [PMID 33725128]; cisplatin [PMID 27594783]; cobalt dichloride [PMID 19320972]; cyclosporin A [PMID 20106945, 25562108]; doxorubicin [PMID 29803840]; methylmercury chloride [PMID 28001369]; naphthoquinone [PMID 23811387]; silicon dioxide [PMID 25351596]; sunitinib [PMID 31533062]; valproic acid [PMID 23179753].